hdfR
Escherichia coli K-12 MG1655, RegulonDB 14.5

Location: 3947128-3947967, reverse strand
Promoter sequences: the transcription start is the capital letter

Genes in order:
1. hdfR (b4480): DNA-binding transcriptional dual regulator HdfR

Transcription units:
- hdfR, from promoter hdfRp (sigma38), start -54 from hdfR, sequence cacgctcctaattctttgaccgagctagttatggcgcggagtattagttacgcttgacagAgtgtaaaacaaaacatttaa; repressed by H-NS. Weak evidence, PMID 30497599.
